NHLRC2 (Homo sapiens): relations recorded in Comparative Toxicogenomics Database
This database curates links between chemicals and genes. Its gene-to-gene pairs are inferred by rule, often only because both genes are linked to the same chemical, so the cited papers may not show a direct effect.

NHLRC2 has its state changed by AQP7 [PMID 11972053, 32406909]; AQP9 [PMID 11972053, 19341753, 32406909]; AS3MT [PMID 28537708, 32406909]; CTSL [PMID 23968587, 32406909]; GSTO1 [PMID 16930657, 32406909]; OGA; PNP [PMID 12928150, 19248796, 32406909]; SLCO1B1 [PMID 16479312, 32406909].
NHLRC2 is affected by (-)-demecolcine [PMID 23649840]; 2,2',4,4'-Tetrabromodiphenyl ether [PMID 31675489]; 2,3,7,8-tetrachlorodibenzodioxine [PMID 21570461, 22298810]; 2,4,6-tribromophenol [PMID 31675489]; 2,4-dibromophenyl 2,4,6-tribromophenyl ether [PMID 31675489]; 3,3',5,5'-tetrabromobisphenol A [PMID 31675489]; 4,4'-sulfonyldiphenol [PMID 34186270]; Lactic Acid [PMID 30851411]; N(alpha)-methyl-L-tryptophan [PMID 31054353]; acrylamide [PMID 32763439]; aflatoxin B1 [PMID 27153756]; aristolochic acid A [PMID 33212167]; arsenite(3-) [PMID 32406909]; avobenzone [PMID 31016361]; benzo[a]pyrene [PMID 20064835]; bisphenol A [PMID 31601247]; copper(II) sulfate [PMID 19549813]; crotonaldehyde [PMID 20471460]; curcumin [PMID 17999991]; cyclosporin A [PMID 25562108]; decabromodiphenyl ether [PMID 31675489]; enzyme inhibitor [PMID 23301498]; formaldehyde [PMID 23649840]; genistein [PMID 18847459]; hydralazine [PMID 17183730].
NHLRC2 is affected by hydrogen peroxide [PMID 18951874]; ivermectin [PMID 32959892]; leflunomide [PMID 28988120]; methylisothiazolinone [PMID 31629900]; urethane [PMID 28818685]; valproic acid [PMID 17183730, 21427059, 23179753, 27188386, 28001369]; vorinostat [PMID 27188386].
NHLRC2 is in a complex with G3BP1.